olivetol biosynthesis

Organisms with evidence: Cannabis sativa
Source: MetaCyc

Reactions in order:
1. hexanoyl-CoA + 2 malonyl-CoA + 2 H+ => 3,5-dioxodecanoyl-CoA + 2 coenzyme A + 2 CO2 (RXN-13662)
   enzyme: olivetol synthase (triketide synthase) [Cannabis sativa], encoded by OLS
2. 3,5-dioxodecanoyl-CoA + malonyl-CoA + H+ => 3,5,7-trioxododecanoyl-CoA + coenzyme A + CO2 (RXN-13663)
   enzyme: 3,5,7-trioxododecanoyl-CoA synthase, gene not recorded (protein OLS subunit)
   enzyme: olivetol synthase (tetraketide synthase) [Cannabis sativa], encoded by OLS
3. 3,5,7-trioxododecanoyl-CoA => tetraketide pyrone + coenzyme A + H+ (EC 4.4.1.-; RXN-13665)
   enzyme: tetraketide pyrone synthase, gene not recorded (protein OLS subunit)
   enzyme: tetraketide pyrone synthase [Cannabis sativa], encoded by OLS
4. 3,5,7-trioxododecanoyl-CoA => olivetol + coenzyme A + CO2 (EC 4.4.1.-; RXN-13666)
   enzyme: olivetol synthase, gene not recorded (protein OLS subunit)
   enzyme: olivetol synthase [Cannabis sativa], encoded by OLS
   follows step 2
5. 3,5-dioxodecanoyl-CoA => triketide pyrone + coenzyme A + H+ (EC 4.4.1.-; RXN-13664)
   enzyme: triketide pyrone synthase, gene not recorded (protein OLS subunit)
   enzyme: triketide pyrone synthase [Cannabis sativa], encoded by OLS
   follows step 1

Genes (1): OLS

Identifier: PWY-7105
Synonyms: olivetol synthase by-products synthesis
Pathway class: Terpenophenolic Biosynthesis
Linked pathways: hexanoyl-CoA -> cannabinoid biosynthesis
Expected taxonomic range: Cannabis
Expected taxonomic range: Cannabis
